Organism: Prochlorococcus marinus subsp. pastoris (strain CCMP1986 / NIES-2087 / MED4)

Sub-pathway: L-isoleucine from 2-oxobutanoate
Step 2 of 4: Ketol-acid reductoisomerase (NADP(+)), gene ilvC (PMM1315), UniProt Q7V0F0, EC 1.1.1.86
  (2R)-2,3-dihydroxy-3-methylbutanoate + NADP(+) = (2S)-2-acetolactate + NADPH + H(+) [RHEA:22068]
  (2R,3R)-2,3-dihydroxy-3-methylpentanoate + NADP(+) = (S)-2-ethyl-2-hydroxy-3-oxobutanoate + NADPH + H(+) [RHEA:13493]
  Cofactors: Mg(2+)
  Function: Involved in the biosynthesis of branched-chain amino acids (BCAA). Catalyzes an alkyl-migration followed by a ketol-acid reduction of (S)-2-acetolactate (S2AL) to yield (R)-2,3-dihydroxy-isovalerate. In the isomerase reaction, S2AL is rearranged via a Mg-dependent methyl migration to produce 3-hydroxy-3-methyl-2-ketobutyrate (HMKB). In the reductase reaction, this 2-ketoacid undergoes a metal-dependent reduction by NADPH to yield (R)-2,3-dihydroxy-isovalerate.
  Evidence for the pathway: by sequence model
Step 3 of 4: Dihydroxy-acid dehydratase, gene ilvD (PMM0774), UniProt Q7V1T1, EC 4.2.1.9
  (2R)-2,3-dihydroxy-3-methylbutanoate => 3-methyl-2-oxobutanoate + H2O [RHEA:24809]
  (2R,3R)-2,3-dihydroxy-3-methylpentanoate => (S)-3-methyl-2-oxopentanoate + H2O [RHEA:27694]
  Cofactors: [2Fe-2S] cluster, Mg(2+)
  Function: Functions in the biosynthesis of branched-chain amino acids. Catalyzes the dehydration of (2R,3R)-2,3-dihydroxy-3-methylpentanoate (2,3-dihydroxy-3-methylvalerate) into 2-oxo-3-methylpentanoate (2-oxo-3-methylvalerate) and of (2R)-2,3-dihydroxy-3-methylbutanoate (2,3-dihydroxyisovalerate) into 2-oxo-3-methylbutanoate (2-oxoisovalerate), the penultimate precursor to L-isoleucine and L-valine, respectively.
  Evidence for the pathway: by sequence model

Pathway: L-isoleucine biosynthesis (amino-acid biosynthesis) in Prochlorococcus marinus subsp. pastoris (strain CCMP1986 / NIES-2087 / MED4).
